L-methionine biosynthesis via de novo pathway in Ralstonia nicotianae (strain ATCC BAA-1114 / GMI1000) (Ralstonia solanacearum)

Class: Amino-acid biosynthesis

Sub-pathway: L-methionine from L-homocysteine (MetE route)
Step 1 of 1: 5-methyltetrahydropteroyltriglutamate--homocysteine methyltransferase, gene metE (RSp0676), UniProt Q8XS05, EC 2.1.1.14
  5-methyltetrahydropteroyltri-L-glutamate + L-homocysteine = tetrahydropteroyltri-L-glutamate + L-methionine [RHEA:21196]
  Cofactors: Zn(2+)
  Function: Catalyzes the transfer of a methyl group from 5-methyltetrahydrofolate to homocysteine resulting in methionine formation.
  Evidence for the pathway: by sequence model

Sub-pathway: O-succinyl-L-homoserine from L-homoserine
Step 1 of 1: Homoserine O-succinyltransferase, gene metXS (RSc0027), UniProt Q8Y3F3, EC 2.3.1.46
  L-homoserine + succinyl-CoA = O-succinyl-L-homoserine + CoA [RHEA:22008]
  Location: Cytoplasm
  Evidence for the pathway: by sequence model
